One subsystem of iECSP_1301, a genome-scale metabolic model of Escherichia coli O157:H7 str. TW14359: 9 reactions and 8 genes.

1. Aminoacetone:oxygen oxidoreductase(deaminating)(flavin-containing), EC 1.4.3.4, 1.4.3.21, 1.4.3.6
   Aminoacetone + H2O + O2 → Hydrogen peroxide + Methylglyoxal + Ammonium  (cytosol)

2. Aldose reductase (methylglyoxal), EC 1.1.1.-
   H+ + Methylglyoxal + NADPH → Acetol cytosol + NADP+  (cytosol)
   Genes: dkgA or dkgB or yeaE or yghZ

3. Glyoxalase III, EC 4.2.1.130
   H2O + Methylglyoxal → H+ + D-Lactate  (cytosol)

4. D-Lactaldehyde:NAD+ 1-oxidoreductase, EC 1.1.1.79, 1.1.1.78
   H+ + Methylglyoxal + NADH → D-Lactaldehyde + NAD+  (cytosol)
   Genes: gldA

5. Lacaldehyde reductase (R-propane-1,2-diol forming), EC 1.1.1.77
   H+ + D-Lactaldehyde + NADH ⇌ (R)-Propane-1,2-diol + NAD+  (cytosol)

6. L-Lactaldehyde:NADP+ 1-oxidoreductase, EC 1.1.1.283, 1.2.1.49
   H+ + Methylglyoxal + NADPH → L-Lactaldehyde + NADP+  (cytosol)

7. Lactoylglutathione lyase, EC 4.4.1.5
   Reduced glutathione + Methylglyoxal → (R)-S-Lactoylglutathione  (cytosol)
   Genes: gloA

8. Hydroxyacylglutathione hydrolase, EC 3.1.2.6
   H2O + (R)-S-Lactoylglutathione → Reduced glutathione + H+ + D-Lactate  (cytosol)
   Genes: gloB

9. Methylglyoxal synthase, EC 4.2.3.3
   Dihydroxyacetone phosphate → Methylglyoxal + Phosphate  (cytosol)
   Genes: mgsA

Genes: dkgA, dkgB, yeaE, yghZ, gloB, gldA, gloA, mgsA

Subsystem: Methylglyoxal Metabolism